L-lysine biosynthesis via DAP pathway in Xylella fastidiosa (strain M12)

Class: Amino-acid biosynthesis

Sub-pathway: (S)-tetrahydrodipicolinate from L-aspartate
Step 4 of 4: 4-hydroxy-tetrahydrodipicolinate reductase, gene dapB (Xfasm12_0450), UniProt B0U565, EC 1.17.1.8
  (S)-2,3,4,5-tetrahydrodipicolinate + NAD(+) + H2O = (2S,4S)-4-hydroxy-2,3,4,5-tetrahydrodipicolinate + NADH + H(+) [RHEA:35323]
  (S)-2,3,4,5-tetrahydrodipicolinate + NADP(+) + H2O = (2S,4S)-4-hydroxy-2,3,4,5-tetrahydrodipicolinate + NADPH + H(+) [RHEA:35331]
  Location: Cytoplasm
  Evidence for the pathway: by sequence model

Sub-pathway: LL-2,6-diaminopimelate from (S)-tetrahydrodipicolinate (succinylase route)
Step 3 of 3: Succinyl-diaminopimelate desuccinylase, gene dapE (Xfasm12_0095), UniProt B0U296, EC 3.5.1.18
  N-succinyl-(2S,6S)-2,6-diaminopimelate + H2O = (2S,6S)-2,6-diaminopimelate + succinate [RHEA:22608]
  Cofactors: Zn(2+), Co(2+)
  Evidence for the pathway: by sequence model

Sub-pathway: DL-2,6-diaminopimelate from LL-2,6-diaminopimelate
Step 1 of 1: Diaminopimelate epimerase, gene dapF (Xfasm12_0823), UniProt B0U6U5, EC 5.1.1.7
  (2S,6S)-2,6-diaminopimelate = meso-2,6-diaminopimelate [RHEA:15393]
  Location: Cytoplasm
  Function: Catalyzes the stereoinversion of LL-2,6-diaminopimelate (L,L-DAP) to meso-diaminopimelate (meso-DAP), a precursor of L-lysine and an essential component of the bacterial peptidoglycan.
  Evidence for the pathway: by sequence model
